TGFB Signaling and Resistance to Cancer Therapy
TGF-β Signaling and Resistance to Cancer Therapy. Maoduo Zhang, et al. Front Cell Dev Biol. 2021;9:786728. PMC8669610, F4

TGF-β signaling and resistance to immunotherapy; As an immunosuppression cytokine, TGF-β is secreted by both tumor and stromal cells. TGF-β signaling pathway directly inhibits T cell function by up-regulating the expression of FoxP3, converting cytotoxic T cells to Treg cells to restrain immune response. Besides, TGF-β impairs NK function by down-regulation of NKG2D and NKp30, two surface receptors directing NK cells to eliminate abnormal cells. TGF-β impairs antigen presentation in DC cells by decreasing MHCII expression. TGF-β signaling pathway polarizes macrophages to the pro-tumorigenic M2 phenotype by increasing Snail, converts N1 neutrophils to an N2 phenotype by up-regulation of arginine, CCL2, CCL5, and facilitates expansion of MDSCs leading to enhanced immune tolerance.

Possible Homo sapiens genes, matched automatically to the figure's text: CCL2, TAM, FOXP3, CCL5
Possible Mus musculus genes, matched automatically to the figure's text: Ccl2, Foxp3, Ccl5
